Enzyme: Transferred to 1.21.3.5
EC 1.10.3.8
Class: Oxidoreductases > Acting on diphenols and related substances as donors > With oxygen as acceptor

Comment:
- Transferred entry: sulochrin oxidase [(+)-bisdechlorogeodin-forming]. Now EC 1.21.3.5, sulochrin oxidase [(-)-bisdechlorogeodin-forming]

History:
- EC 1.10.3.8 created 1986, deleted 2002
